L-phenylalanine degradation in Caenorhabditis briggsae

Class: Amino-acid degradation

Sub-pathway: acetoacetate and fumarate from L-phenylalanine
Step 3 of 6: 4-hydroxyphenylpyruvate dioxygenase, gene hpd-1, UniProt Q60Y65, EC 1.13.11.27
  3-(4-hydroxyphenyl)pyruvate + O2 = homogentisate + CO2 [RHEA:16189]
  Cofactors: Fe cation
